Type: complex
Organism: Homo sapiens

Curated causal relations that act on it:
1. HDAC1 (Histone deacetylase 1) is a component of [this complex].
  Evidence (PMID 9620804; Homo sapiens, HeLa cell): We show that a region of MeCP2 that localizes with the TRD associates with a corepressor complex containing the transcriptional repressor mSin3A and histone deacetylases.
2. HDAC2 (Histone deacetylase 2) is a component of [this complex].
  Evidence (PMID 9620804; Homo sapiens, HeLa cell): We show that a region of MeCP2 that localizes with the TRD associates with a corepressor complex containing the transcriptional repressor mSin3A and histone deacetylases.
3. MECP2 (Methyl-CpG-binding protein 2) is a component of [this complex].
  Evidence (PMID 9620804; Rattus norvegicus): We show that a region of MeCP2 that localizes with the TRD associates with a corepressor complex containing the transcriptional repressor mSin3A and histone deacetylases.
4. SIN3A (Paired amphipathic helix protein Sin3a) is a component of [this complex].
  Evidence (PMID 9620804; Homo sapiens, HeLa cell): We show that a region of MeCP2 that localizes with the TRD associates with a corepressor complex containing the transcriptional repressor mSin3A and histone deacetylases.

Regulated entity: MECP2/SIN3A/HDAC complex
Identifier: SIGNOR-C360
Members: MECP2, HDAC1, HDAC2, SIN3A